geraniol
Electrophorus electricus, Comparative Toxicogenomics Database, MeSH C007836

Geraniol results in increased activity of protein:
- ACHE (PMID 25636489)
